Pathway: IMP biosynthesis via salvage pathway
Organism: Methanosarcina barkeri (strain Fusaro / DSM 804)

Class: Purine metabolism

Sub-pathway: IMP from hypoxanthine
Step 1 of 1: Hypoxanthine/guanine phosphoribosyltransferase, gene hpt (Mbar_A1633), UniProt Q46C14, EC 2.4.2.8
  IMP + diphosphate = hypoxanthine + 5-phospho-alpha-D-ribose 1-diphosphate [RHEA:17973]
  GMP + diphosphate = guanine + 5-phospho-alpha-D-ribose 1-diphosphate [RHEA:25424]
  Location: Cytoplasm
  Evidence for the pathway: by sequence model
